previtamin D3 (Homo sapiens): relations recorded in HumanCyc
The pairs below are inferred automatically from reactions and complexes. Any citations are for those, not for the pair itself.

previtamin D3 is produced from cholesta-5,7-dien-3beta-ol [PMID 6281884].
previtamin D3 is used to produce 5,6-trans-vitamin D3.